Altered gene expression, NRF2 dependent antioxidant pathway leads to Increase, Endoplasmic reticulum stress
Key event relationship 2641, AOP-Wiki
Upstream event: Altered gene expression, NRF2 dependent antioxidant pathway
Downstream event: Increase, Endoplasmic reticulum stress

Part of:
- Kidney failure induced by inhibition of mitochondrial electron transfer chain through apoptosis, inflammation and oxidative stress pathways (AOP 447)